Organism: Homo sapiens

Subunits:
Transcription factor E2F1 (E2F1, UniProt Q01094). Transcription activator that binds DNA cooperatively with DP proteins through the E2 recognition site, 5'-TTTC[CG]CGC-3' found in the promoter region of a number of genes whose products are involved in cell cycle regulation or in DNA replication. The DRTF1/E2F complex functions in the control of cell-cycle progression from G1 to S phase. E2F1 binds preferentially RB1 in a cell-cycle dependent manner. It can mediate both cell proliferation and TP53/p53-dependent apoptosis. Blocks adipocyte differentiation by binding to specific promoters repressing CEBPA binding to its target gene promoters (PubMed:20176812). Positively regulates transcription of RRP1B (PubMed:20040599).
Retinoblastoma-associated protein (RB1, UniProt P06400). Key regulator of entry into cell division that acts as a tumor suppressor. Promotes G0-G1 transition when phosphorylated by CDK3/cyclin-C. Acts as a transcription repressor of E2F1 target genes. The underphosphorylated, active form of RB1 interacts with E2F1 and represses its transcription activity, leading to cell cycle arrest. Directly involved in heterochromatin formation by maintaining overall chromatin structure and, in particular, that of constitutive heterochromatin by stabilizing histone methylation. Recruits and targets histone methyltransferases SUV39H1, KMT5B and KMT5C, leading to epigenetic transcriptional repression. Controls histone H4 'Lys-20' trimethylation. Inhibits the intrinsic kinase activity of TAF1. Mediates transcriptional repression by SMARCA4/BRG1 by recruiting a histone deacetylase (HDAC) complex to the c-FOS promoter. In resting neurons, transcription of the c-FOS promoter is inhibited by BRG1-dependent recruitment of a phospho-RB1-HDAC1 repressor complex. Upon calcium influx, RB1 is dephosphorylated by calcineurin, which leads to release of the repressor complex (By similarity). In case of viral infections, interactions with SV40 large T antigen, HPV E7 protein or adenovirus E1A protein induce the disassembly of RB1-E2F1 complex thereby disrupting RB1's activity.

Enzyme or complex: pRB-E2F-1 complex